Ubiquinone biosynthesis in Plasmodium vivax (strain Salvador I)

Class: Cofactor biosynthesis

Member: Ubiquinone biosynthesis protein COQ4 homolog, mitochondrial, gene PVX_091260, UniProt A5K4D8, EC 4.1.1.130
  a 4-hydroxy-3-methoxy-5-(all-trans-polyprenyl)benzoate + H(+) = a 2-methoxy-6-(all-trans-polyprenyl)phenol + CO2 [RHEA:81179]
  Cofactors: Zn(2+)
  Location: Mitochondrion inner membrane; Peripheral membrane protein; Matrix side
  Function: Lyase that catalyzes the C1-decarboxylation of 4-hydroxy-3-methoxy-5-(all-trans-polyprenyl)benzoic acid into 2-methoxy-6-(all-trans-polyprenyl)phenol during ubiquinone biosynthesis.
  Evidence for the pathway: by sequence model
